Stearoyl-CoA:malonyl-CoA C-acyltransferase (decarboxylating, oxoacyl- and enoyl-reducing)
KEGG reaction R02223

Equation
Stearoyl-CoA + Malonyl-CoA + 2 NADH + 2 H+ <=> Eicosanoyl-CoA + CO2 + 2 NAD+ + CoA + H2O

Comment
NADPH (see R02224)
